The ART proteome

Organism: Plasmodium falciparum 3D7
Source: Malaria Parasite Metabolic Pathways (MPMP)

Proteins in the map:
- PF3D7_0930300: merozoite surface protein 1
- PF3D7_0818900: PfHsp70-1
- PF3D7_0917900: PfHsp70-2
- PF3D7_1311900: V-type proton ATPase catalytic subunit A
- PF3D7_1357000: elongation factor 1-alpha
- PF3D7_0608800: ornithine aminotransferase
- PF3D7_1246200: actin I
- PF3D7_1130200: 60S ribosomal protein P0
- PF3D7_1324900: L-lactate dehydrogenase
- PF3D7_0322900
- PF3D7_1117700: GTP-binding nuclear protein RAN/TC4
- PF3D7_1026800: 40S ribosomal protein S2
- PF3D7_1012400: hypoxanthine-guanine phosphoribosyltransferase
- PF3D7_0711000: AAA family ATPase, CDC48 subfamily
- PF3D7_1311800: M1-family alanyl aminopeptidase
- PF3D7_1408000: plasmepsin II
- PF3D7_1136500: casein kinase 1
- PF3D7_0617800: histone H2A
- PF3D7_0503400: actin-depolymerizing factor 1
- PF3D7_0309600: 60S acidic ribosomal protein P2
- PF3D7_0523000
- PF3D7_0102200: ring-infected erythrocyte surface antigen
- PF3D7_0308200: T-complex protein 1 subunit eta
- PF3D7_0624000: hexokinase
- PF3D7_0406100: V-type proton ATPase subunit B
- PF3D7_0520900: S-adenosyl-L-homocysteine hydrolase adenosylhomocysteinase
- PF3D7_1015900: enolase
- PF3D7_0922500: phosphoglycerate kinase
- PF3D7_1121600: parasitophorous vacuole membrane antigen QF 116 exported protein 1 circumsporozoite-related antigen
- PF3D7_0731500
- PF3D7_1228600: merozoite surface protein 9
- PF3D7_1444800: fructose-bisphosphate aldolase
- PF3D7_1361900: proliferating cell nuclear antigen 1
- PF3D7_0729900
- PF3D7_1116700: dipeptidyl aminopeptidase 1 cathepsin C, homolog
- PF3D7_1232100: 60 kDa chaperonin
- PF3D7_0417200
- PF3D7_1436000: glucose-6-phosphate isomerase
- PF3D7_0903700: alpha tubulin 1
- PF3D7_1354500: adenylosuccinate synthetase
- PF3D7_1008700: tubulin beta chain
- PF3D7_1405600: ribonucleoside-diphosphate reductase small chain, putative
- PF3D7_1427900: leucine-rich repeat protein
- PF3D7_0919000: nucleosome assembly protein
- PF3D7_1439900: triosephosphate isomerase
- PF3D7_1035200: S-antigen
- PF3D7_0708400: heat shock protein 90
- PF3D7_1020900: ADP-ribosylation factor 1

Category: Drug > Mode of action
